# N-acylneuraminate-9-phosphatase (gene NANP, UniProt Q8TBE9, HMDBP07356, locus 20p11.1); also called Haloacid dehalogenase-like hydrolase domain-containing protein 4, Neu5Ac-9-Pase

Organism: Homo sapiens
EC: 3.1.3.29
Location: Cytoplasmic
General function: Involved in catalytic activity
Domains: Hydrolase (PF00702)

## Reactions
N-acylneuraminate 9-phosphate + Water = N-acylneuraminate + Phosphate (experimental data)
reaction R01805 (experimental data)

## Associated metabolites
N-Acetylneuraminate 9-phosphate; N-Acetylneuraminic acid; Calcium; Magnesium; Phosphate; Water; N-Acetylneuraminic acid 9-phosphate

## Pathways
Amino sugar and nucleotide sugar metabolism (map00520); Amino Sugar Metabolism (SMP00045); G(M2)-Gangliosidosis: Variant B, Tay-sachs disease (SMP00534); N-acetylneuraminate biosynthesis; Salla Disease/Infantile Sialic Acid Storage Disease (SMP00240); Sialuria or French Type Sialuria (SMP00216); Tay-Sachs Disease (SMP00390)

## Gene Ontology
Biological process: N-acetylneuraminate biosynthetic process; N-acetylglucosamine biosynthetic process; carbohydrate metabolic process
Function: phosphoglycolate phosphatase activity; hydrolase activity, acting on ester bonds; catalytic activity; hydrolase activity; phosphoric ester hydrolase activity; phosphatase activity
Molecular function: phosphoglycolate phosphatase activity; N-acylneuraminate-9-phosphatase activity
Process: metabolic process

## References
PMID 14702039, PMID 15489334, PMID 11780052, PMID 16237198